MNXR199498: reaction in the MetaNetX namespace

Reaction: 2 orsellinoyl-[pks] + H2O = H(+) + 2 a holo acp domain within a [polyketide synthase] + o-orsellinate depside
Mass and charge balanced.

The same reaction in each source database:
- MetaCyc RXN-22733: 2 orsellinoyl-[pks] + H2O => lecanorate + 2 a holo acp domain within a [polyketide synthase] + H+
